Class: protein

Ligands:
1. BWC0977 (inhibitor, inhibition; pIC50 8.0; escherichia coli)

Target: DNA topoisomerase 4
Family: Bacterial protein targets
Subunits: DNA topoisomerase 4 subunit A|DNA topoisomerase 4 subunit B